MESD (Homo sapiens): relations recorded in Comparative Toxicogenomics Database
This database curates links between chemicals and genes. Its gene-to-gene pairs are inferred by rule, often only because both genes are linked to the same chemical, so the cited papers may not show a direct effect.

MESD has its expression controlled by FGF2 [PMID 37664457].
MESD has its state changed by ABCC1 [PMID 12018890, 23052202, 26598702]; AQP9 [PMID 15336539, 16968895, 19100828, 23563754, 25953102, 26598702]; CSF3 [PMID 22940758, 26598702]; SLC2A1 [PMID 17064664, 26598702].
MESD is affected by Arsenic Trioxide [PMID 26598702]; N(alpha)-methyl-L-tryptophan [PMID 31054353]; bisphenol A [PMID 29275510, 31675489, 34186270]; bisphenol F [PMID 34186270]; copper(II) sulfate [PMID 19549813]; cyclosporin A [PMID 20106945, 25562108, 27989131]; decabromodiphenyl ether [PMID 31675489]; ivermectin [PMID 32959892]; methyl methanesulfonate [PMID 23649840]; okadaic acid [PMID 19397276]; valproic acid [PMID 23179753].